Text mining of the figure suggests these Homo sapiens genes: TF, NFE2L2, NFKB1, CAT, TXN2, NOX1, CYBB, NOX3, NOX5, MAPK10, MAPK14, GCLC, MT1X, HMOX1, GPX1, GPX3, UGT1A6, NOX4, JUNB, FOS, GSR, GSTT2, MGST1, SOD1, SOD2, SOD3, XDH, MAOA, NFIX, CYP1A1, RPA1, RPA2, RFC3, RFC1, RFC4, RFC2, POLE3, POLE, POLE4, POLE2, RFC5, PMS2, MSH3, MSH6, MSH2, EXO1, MLH1, POLD3, POLD1, POLD4, POLD2, PCNA
Text mining of the figure suggests these Mus musculus genes: Nfe2l2, Nfkb1, Cat, Txn2, Nox1, Cybb, Nox3, Mapk10, Mapk14, Txnrd2, Gclc, Hmox1, Gpx1, Gpx3, Nox4, Junb, Fos, Gsr, Gstt2, Mgst1, Sod1, Sod2, Sod3, Xdh, Maoa, Nfix, Cyp1a1, Rpa1, Rpa2, Rfc3, Rfc1, Rfc4, Rfc2, Pole3, Pole, Pole4, Pole2, Rfc5, Pms2, Msh3, Msh6, Msh2, Rpa3, Exo1, Mlh1, Pold3, Pold1, Pold4, Pold2, Pcna

Caption: Visualization of log fold change on the Oxidative Stress pathway (wikipathways:WP408) for all six conditions. Cellular models are depicted from left to right as Caco-2/HT29-MTX, SAE, and THP1. The top row depicts the low concentrations whereas the bottom row depicts the high concentrations. Color gradient for differential gene expression after exposure goes from blue (downregulated) via white (not changed) to red (upregulated).
Paper: Investigating the Molecular Processes behind the Cell-Specific Toxicity Response to Titanium Dioxide Nanobelts. Laurent A. Winckers, et al. Int J Mol Sci. 2021 Sep;22(17):9432. PMC8431385, F3
Pathway figure: Investigating the Molecular Processes behind the Cell-Specific Toxicity Response to Titanium Dioxide Nanobelts
